Ingenuity Pathway Analysis of RNA-Seq data showed that the canonical coagulation system was over-represented by up-regulated genes in abdominal fat of LG cockerels
Transcriptional analysis of abdominal fat in chickens divergently selected on bodyweight at two ages reveals novel mechanisms controlling adiposity: validating visceral adipose tissue as a dynamic endocrine and metabolic organ. C. W. Resnyk, et al. BMC Genomics. 2017;18:626. PMC5559791, Fig. 6

Ingenuity Pathway Analysis of RNA-Seq data showed that the canonical coagulation system was over-represented by up-regulated genes in abdominal fat of LG cockerels. Plasminogen activator, urokinase (UPA) was the only coagulation gene expressed higher in visceral fat of the HG birds. The IPA indicates that 16 out of 17 DE genes are expressed at higher levels in the LG birds, while only plasmogenin activator, urokinase was up-regulated in abdominal fat of HG cockerels. Both the intrinsic (12 AR-DE genes) and extrinsic (11 AR-DE genes) pathways in visceral fat of LG birds are highly-populated by up-regulated coagulation genes (see Additional file for functional AR-DE gene lists)

Possible Homo sapiens genes, matched automatically to the figure's text: F12, KL, TFPI, SERPINE1
